iUMNK88_1353: Threonine and Lysine Metabolism
Organism: Escherichia coli UMNK88
19 reactions and 19 genes.

- L-Aspartate + ATP <=> 4-Phospho-L-aspartate + ADP in the cytosol. Aspartate kinase (EC 2.7.2.4), encoded by UMNK88_1 or UMNK88_4778 or UMNK88_4876.
- L-Aspartate 4-semialdehyde + NADP+ + Phosphate <=> 4-Phospho-L-aspartate + H+ + NADPH in the cytosol. Aspartate-semialdehyde dehydrogenase (EC 1.2.1.11), encoded by asd [UMNK88_4203].
- L-Allo-threonine + NADP+ <=> L-2-Amino-3-oxobutanoate + H+ + NADPH in the cytosol. L-allo-threonine dehydrogenase (EC 1.1.1.381), encoded by UMNK88_1966.
- L-2-Amino-3-oxobutanoate + H+ => Aminoacetone + CO2 in the cytosol. L-2-amino-3-oxobutanoate decarboxylation (spontaneous) (EC 1.1.1.381), spontaneous (no gene).
- Aminoacetone + H+ + NADH <=> 1-Aminopropan-2-ol + NAD+ in the cytosol. Aminopropanol dehydrogenase reversible (EC 2.3.1.37, 1.1.1.75), encoded by UMNK88_4784.
- L-Homoserine + NADP+ <=> L-Aspartate 4-semialdehyde + H+ + NADPH in the cytosol. Homoserine dehydrogenase (NADPH) (EC 1.1.1.3), encoded by UMNK88_4778 or UMNK88_1.
- L-Aspartate 4-semialdehyde + Pyruvate => 2,3-Dihydrodipicolinate + 2 H2O + H+ in the cytosol. Dihydrodipicolinate synthase, encoded by dapA [UMNK88_3073].
- 2,3-Dihydrodipicolinate + H+ + NADPH => NADP+ + 2,3,4,5-Tetrahydrodipicolinate in the cytosol. Dihydrodipicolinate reductase (NADPH) (EC 1.3.1.26), encoded by dapB [UMNK88_29].
- H2O + Succinyl-CoA + 2,3,4,5-Tetrahydrodipicolinate => CoA + N-Succinyl-2-L-amino-6-oxoheptanedioate in the cytosol. Tetrahydrodipicolinate succinylase (EC 2.3.1.117), encoded by dapD [UMNK88_169].
- 2-Oxoglutarate + N-Succinyl-LL-2,6-diaminoheptanedioate <=> L-Glutamate + N-Succinyl-2-L-amino-6-oxoheptanedioate in the cytosol. Succinyldiaminopimelate transaminase (EC 2.6.1.17), encoded by astC [UMNK88_4124].
- ATP + L-Homoserine => ADP + H+ + O-Phospho-L-homoserine in the cytosol. Homoserine kinase (EC 2.7.1.39), encoded by thrB [UMNK88_2].
- H2O + O-Phospho-L-homoserine => Phosphate + L-Threonine in the cytosol. Threonine synthase (EC 4.2.3.1), encoded by thrC [UMNK88_3].
- L-Threonine => Acetaldehyde + Glycine in the cytosol. Threonine aldolase (EC 4.1.2.5, 4.1.2.48), encoded by UMNK88_3204 or UMNK88_966.
- H2O + L-Threonine O-3-phosphate => Phosphate + L-Threonine in the periplasm. Phospho-L-threonine phosphatase (periplasmic) (EC 3.1.3), encoded by UMNK88_4913.
- H2O + N-Succinyl-LL-2,6-diaminoheptanedioate => LL-2,6-Diaminoheptanedioate + Succinate in the cytosol. Succinyl-diaminopimelate desuccinylase (EC 3.5.1.18), encoded by dapE [UMNK88_3066].
- LL-2,6-Diaminoheptanedioate <=> Meso-2,6-Diaminoheptanedioate in the cytosol. Diaminopimelate epimerase (EC 5.1.1.7), encoded by dapF [UMNK88_4621].
- Meso-2,6-Diaminoheptanedioate + H+ => CO2 + L-Lysine in the cytosol. Diaminopimelate decarboxylase (EC 4.1.1.20), encoded by lysA [UMNK88_3523].
- H+ + L-Lysine => 1,5-Diaminopentane + CO2 in the cytosol. Lysine decarboxylase (EC 4.1.1.18), encoded by UMNK88_191.
- L-Allo-threonine => Acetaldehyde + Glycine in the cytosol. L-allo-Threonine Aldolase, encoded by UMNK88_3204 or UMNK88_966.

Genes: UMNK88_4784, UMNK88_1, UMNK88_4778, UMNK88_4876, asd, UMNK88_1966, lysA, dapF, dapB, dapA, thrB, UMNK88_191, UMNK88_4913, dapE, astC, UMNK88_3204, UMNK88_966, thrC, dapD